Fatty acid metabolism (heptadecanoic acid; c17:0) in Acinetobacter baumannii ATCC 19606 = CIP 70.34 = JCM 6841
Subsystem of Curated model of A. baumannii ATCC 19606 (BioModels MODEL2406250008), a genome-scale metabolic model of Acinetobacter baumannii ATCC 19606 = CIP 70.34 = JCM 6841. It holds 1 reaction and 24 genes.

- Heptadecanoic acid + 8 CoA + 7 FAD + 7 NAD+ + ATP → 7 Acetyl-CoA + Propanoyl-CoA + 7 FADH2 + 7 NADH + AMP + Diphosphate in the cytoplasm. oxidation of heptadecanoic acid (EC 6.2.1.3, 1.3.99.-, 1.3.99.3, 1.3.99.13, 4.2.1.17, 1.1.1.35, 2.3.1.16, 2.3.1.9, 1.3.99.7), encoded by PROKKA_00477 and (PROKKA_03590 or PROKKA_02492 or PROKKA_00821) and PROKKA_02218 and (PROKKA_03336 or PROKKA_00914) and (PROKKA_02348 or PROKKA_01590 or PROKKA_03335) and (PROKKA_00996 or PROKKA_00568 or PROKKA_03338 or PROKKA_03672 or PROKKA_03728 or PROKKA_03089 or PROKKA_01638 or PROKKA_02023 or PROKKA_03742 or PROKKA_03721 or PROKKA_03671 or PROKKA_00204 or PROKKA_00821 or PROKKA_00997) and PROKKA_00822.